Drug: Mozavaptane hydrochloride (JAN)
KEGG drug D01855

[Properties]
Formula: C27H29N3O2. HCl
Exact mass: 463.2027
Mol weight: 464.00

[Efficacy]
Diuretic, Vasopressin V2 receptor antagonist

[Targets]
AVPR2

[Pathways of the targets]
Neuroactive ligand-receptor interaction (hsa04080)
Vasopressin-regulated water reabsorption (hsa04962)

[Metabolism]
Enzyme: CYP3A4, CYP2C8

[Class]
Cardiovascular agent
DG01506  Arginine vasopressin receptor 2 (AVPR2) antagonist
Metabolizing enzyme substrate
DG02918  CYP2C8 substrate
DG01633  CYP3A/CYP3A4 substrate
DG02913  CYP3A4 substrate

[Classification]
Drug groups > Cardiovascular agent > DG01506  Arginine vasopressin receptor 2 (AVPR2) antagonist
Drug groups > Metabolizing enzyme substrate > DG02918  CYP2C8 substrate
Drug groups > Metabolizing enzyme substrate > DG01633  CYP3A/CYP3A4 substrate > DG02913  CYP3A4 substrate
Target-based classification of drugs > G Protein-coupled receptors > Rhodopsin family > Vasopressin > AVPR2
New drug approvals in Japan [br08318.html] > Drugs with new active ingredients
New drug approvals in the USA, Europe and Japan [br08328.html] > Approval dates by FDA, EMA and PMDA
Drug metabolizing enzymes and transporters [br08309.html] > Drug metabolizing enzymes

[Cross-references]
CAS: 138470-70-9
PubChem: 7848917
ChEBI: 31869
LigandBox: D01855
NIKKAJI: J2.234.453F
